# Alpha-N-acetylgalactosaminidase (gene NAGA, UniProt Q66H12, HMDBP13602); also called Alpha-galactosidase B

Organism: Rattus norvegicus
EC: 3.2.1.49
Specific function: Removes terminal alpha-N-acetylgalactosamine residues from glycolipids and glycopeptides. Required for the breakdown of glycolipids.
Domains: Melibiase_2 (PF16499), Melibiase_2_C (PF17450)

## Reactions
Water + IV3GalNAca-Gb4Cer = N-Acetyl-b-D-galactosamine + Globoside (experimental data; R05966)

## Pathways
Glycosphingolipid biosynthesis - globo and isoglobo series (map00603); Lysosome (map04142)

## Associated metabolites
Hapten

## Gene Ontology
Biological process: glycoside catabolic process; glycolipid catabolic process; carbohydrate catabolic process; oligosaccharide metabolic process; glycosylceramide catabolic process
Cellular component: lysosome; cytoplasm
Molecular function: alpha-galactosidase activity; protein homodimerization activity; alpha-N-acetylgalactosaminidase activity

## References
PMID 15489334